Kinetic measurements of one enzymatic reaction
Gallus gallus: L-threonine 3-dehydrogenase (EC 1.1.1.103). Source: L-Threonine dehydrogenase of chicken liver. Purification, characterization, and physiological significance (PMID 7028754).
  - forward direction; tissue liver; rate law Sequential ordered Bi Bi; pH 8, 37 °C; concentration(L-Threonine) 0.007 to 0.052 M, Km(L-Threonine) 0.0084 M, concentration(NAD+) 0 to 0.006 M, Km(NAD+) 0.00098 M
Pseudomonas aeruginosa: L-serine 3-dehydrogenase (NAD+) (EC 1.1.1.387).
  - forward direction; rate law Michaelis-Menten; recombinant; pH 11, 37 °C; Km(L-Threonine) 0.0024 ± 0.0002 M, kcat 9.6 ± 0.2 s^-1, kcat/Km(L-Threonine) 4000 M^-1 s^-1, concentration(L-Threonine) 2.5e-05 to 0.05 M, concentration(NAD+) 0.005 M, concentration(unknown compound) 0.001 to 0.01 mg/ml, Vmax 0.0002867 ± 6.667e-06 mol s^-1 g^-1

Reaction: NAD+ + L-Threonine <-> NADH + H+ + 2-Amino-acetoacetate (SABIO-RK)